Organism: Homo sapiens

Ligands in cell-cell communication lists:
1. BMP15 (Bone morphogenetic protein 15): listed by CellChatDB (via LIANA), CellChatDB v2, CellPhoneDB (via LIANA), CellPhoneDB v5, Cellinker (via LIANA), ICELLNET (via LIANA), ICELLNET v2, LIANA consensus, OmniPath ligrecextra; BMP signalling; secreted signaling; KEGG: hsa04350; Signaling by BMP; ligand-receptor; Cytokine: TGF; stimulation; PMID 26893264, 22710174, 12419820, 17878607, 26003656, 27252362
2. BMP2 (Bone morphogenetic protein 2): listed by CellChatDB (via LIANA), CellChatDB v2, CellPhoneDB (via LIANA), CellPhoneDB v5, Cellinker (via LIANA), ICELLNET (via LIANA), ICELLNET v2, LIANA consensus, OmniPath ligrecextra; BMP signalling; secreted signaling; KEGG: hsa04350; Signaling by BMP; ligand-receptor; Cytokine: TGF; stimulation; PMID 26893264, 22710174, 18436533, 12700180, 15064755, 27252362, 9872992, 7811286, 11263668, 10880444
3. BMP4 (Bone morphogenetic protein 4): listed by CellChatDB (via LIANA), CellChatDB v2, CellPhoneDB (via LIANA), CellPhoneDB v5, Cellinker (via LIANA), ICELLNET (via LIANA), ICELLNET v2, LIANA consensus, OmniPath ligrecextra; BMP signalling; secreted signaling; KEGG: hsa04350; Signaling by BMP; ligand-receptor; Cytokine: TGF; stimulation; PMID 26893264, 22710174, 18436533, 8006002, 7644468, 27252362, 11282024, 7673243, 7811286, 8702914
4. BMP5 (Bone morphogenetic protein 5): listed by CellChatDB (via LIANA), CellChatDB v2, CellPhoneDB (via LIANA), CellPhoneDB v5, Cellinker (via LIANA), ICELLNET (via LIANA), ICELLNET v2, LIANA consensus, OmniPath ligrecextra; BMP signalling; secreted signaling; KEGG: hsa04350; Signaling by BMP; ligand-receptor; Cytokine: TGF; stimulation; PMID 26893264, 22710174, 27481709, 27252362
5. BMP6 (Bone morphogenetic protein 6): listed by CellChatDB (via LIANA), CellChatDB v2, CellPhoneDB (via LIANA), CellPhoneDB v5, Cellinker (via LIANA), ICELLNET (via LIANA), ICELLNET v2, LIANA consensus, OmniPath ligrecextra; BMP signalling; secreted signaling; KEGG: hsa04350; Signaling by BMP; ligand-receptor; Cytokine: TGF; stimulation; PMID 26893264, 22710174, 27481709, 11401330, 27252362, 10504300
6. BMP7 (Bone morphogenetic protein 7): listed by CellChatDB (via LIANA), CellChatDB v2, CellPhoneDB (via LIANA), CellPhoneDB v5, Cellinker (via LIANA), ICELLNET (via LIANA), ICELLNET v2, LIANA consensus, OmniPath ligrecextra; BMP signalling; secreted signaling; KEGG: hsa04350; Signaling by BMP; ligand-receptor; Cytokine: TGF; stimulation; PMID 26893264, 22710174, 27481709, 7791754, 27252362, 10631182, 8605097
7. BMP8A (Bone morphogenetic protein 8A): listed by CellChatDB (via LIANA), CellChatDB v2, CellPhoneDB (via LIANA), CellPhoneDB v5, Cellinker (via LIANA), ICELLNET (via LIANA), ICELLNET v2, LIANA consensus, OmniPath ligrecextra; BMP signalling; secreted signaling; KEGG: hsa04350; Signaling by BMP; ligand-receptor; Cytokine: TGF; stimulation; PMID 26893264, 22710174, 27481709, 28465413
8. GDF5 (Growth/differentiation factor 5): listed by CellChatDB (via LIANA), CellChatDB v2, CellPhoneDB (via LIANA), CellPhoneDB v5, Cellinker (via LIANA), ICELLNET (via LIANA), ICELLNET v2, LIANA consensus, OmniPath ligrecextra; BMP signalling; secreted signaling; KEGG: hsa04350; Signaling by Growth differentiation factor; ligand-receptor; Cytokine: TGF; stimulation; PMID 26893264, 22710174, 27481709, 15569154, 27252362, 11282024, 8702914, 9525338
9. GDF6 (Growth/differentiation factor 6): listed by CellChatDB (via LIANA), CellChatDB v2, CellPhoneDB (via LIANA), CellPhoneDB v5, Cellinker (via LIANA), ICELLNET (via LIANA), ICELLNET v2, LIANA consensus, OmniPath ligrecextra; BMP signalling; secreted signaling; KEGG: hsa04350; Signaling by Growth differentiation factor; ligand-receptor; Cytokine: TGF; stimulation; PMID 26893264, 22710174, 27481709, 27252362, 16049014, 9525338
10. GDF7 (Growth/differentiation factor 7): listed by CellChatDB (via LIANA), CellChatDB v2, CellPhoneDB (via LIANA), CellPhoneDB v5, Cellinker (via LIANA), ICELLNET (via LIANA), ICELLNET v2, LIANA consensus, OmniPath ligrecextra; BMP signalling; secreted signaling; KEGG: hsa04350; Signaling by Growth differentiation factor; ligand-receptor; Cytokine: TGF; stimulation; PMID 26893264, 22710174, 27481709, 27252362, 16049014
11. BMP8B (Bone morphogenetic protein 8B): listed by CellChatDB (via LIANA), CellChatDB v2, Cellinker (via LIANA), ICELLNET (via LIANA), ICELLNET v2, LIANA consensus; BMP signalling; secreted signaling; KEGG: hsa04350; Cytokine: TGF; PMID 26893264, 27481709
12. BAMBI (BMP and activin membrane-bound inhibitor homolog): listed by OmniPath ligrecextra; inhibition

Receptor: BMPR1B+BMPR2